Protein: Trpm8 (transient receptor potential cation channel, subfamily M, member 8)
Species: Mus musculus
Database: PhosphoSitePlus regulatory sites
Protein type: Channel, cation; Membrane protein, integral; Membrane protein, multi-pass
UniProt: Q8R4D5

Modified sites with a known effect (1):
- S29 phosphorylation: RTLYSSVsRSTDVSY | function: intracellular localization; activity, inhibited | PMID 34446569
